Reaction: Pulegone <-> (-)-Menthone (SABIO-RK)
Pathways: Biosynthesis of secondary metabolites; Monoterpenoid biosynthesis
KEGG Reaction: R06419